Subunit: ARF1
Organism: Homo sapiens

Complexes listed under this subunit:
- ARF1, IQSEC2 [PDB; PDB:6fae]
- ARF1 x2 [PDB; PDB:3o47, PDB:1hur]
- ARF1, SMCR8, C9orf72, WDR41 [PDB; PDB:7mge]
- AP3B1, AP3D1, ARF1, AP3S1, AP3M1 [PDB; PDB:9c58]
- AP3B1 x2, LAMP1 x2, ARF1 x2, AP3M1 x2 [PDB; PDB:9c5a]
- ARF1-ARL1-PKD2-ARFIP2 complex: ARL1, ARFIP2, ARF1, PKD2 [CORUM; PMID 26507660]
- AP3B1 x2, AP3D1 x2, LAMP1 x2, ARF1 x4, AP3S1 x2, AP3M1 x2 [PDB; PDB:9c59, PDB:9c5b]
- Chs5p/Arf-1binding proteins (ChAPs): ARF4, ARF3, ARF1, ARF5, NOLC1, ARL17A [Compleat; PMID 16498409]